PRMT2 homodimer
Homo sapiens, CORUM

PRMT2 can form homodimers and homooligomers (PMID: 12039952).

Functions: signaling receptor regulator activity
Purification: pull down
Reference: PMID 12039952

Subunits (1):
- PRMT2 (protein arginine methyltransferase 2): Protein arginine N-methyltransferase 2; 2 copies
